A biosynthetic gene cluster
Organism: Actinoplanes missouriensis 431 (NCBI taxon 512565)
Biosynthetic class: PKS
Locus: AP012319.1, positions 5336641-5376856
Annotation: completeness unknown, quality questionable.

Genes, in cluster order
- AMIS_50340 (BAL90254.1; 133 aa, - strand): hypothetical protein
- AMIS_50350 (BAL90255.1; 593 aa, - strand): putative beta-ketoacyl synthase. predicted role: biosynthetic, additional; domain order PKS_KS(Hybrid-KS)
- AMIS_50360 (BAL90256.1; 258 aa, - strand): putative enoyl-CoA hydratase/isomerase. predicted role: biosynthetic, additional; domain order ECH
- AMIS_50370 (BAL90257.1; 246 aa, - strand): putative enoyl-CoA hydratase/isomerase. predicted role: biosynthetic, additional; domain order ECH
- AMIS_50380 (BAL90258.1; 407 aa, - strand): putative 3-hydroxy-3-methylglutaryl-CoA synthase. predicted role: biosynthetic, additional
- AMIS_50390 (BAL90259.1; 81 aa, - strand): putative acyl carrier protein. predicted role: biosynthetic, additional; domain order ACP
- AMIS_50400 (BAL90260.1; 315 aa, - strand): hypothetical protein
- AMIS_50410 (BAL90261.1; 95 aa, - strand): putative acyl carrier protein. predicted role: biosynthetic, additional; domain order ACP_beta
- AMIS_50420 (BAL90262.1; 403 aa, - strand): putative beta-ketoacyl synthase beta subunit. predicted role: biosynthetic; domain order PKS_KS(Iterative-KS)
- AMIS_50430 (BAL90263.1; 422 aa, - strand): putative beta-ketoacyl synthase alpha subunit. predicted role: biosynthetic; domain order PKS_KS(Iterative-KS)
- AMIS_50440 (BAL90264.1; 78 aa, - strand): putative acyl carrier protein. predicted role: biosynthetic, additional; domain order ACP
- AMIS_50450 (BAL90265.1; 374 aa, - strand): putative 3-oxoacyl-ACP synthase III. predicted role: biosynthetic; domains ksIII
- AMIS_50460 (BAL90266.1; 246 aa, + strand): putative short-chain dehydrogenase. predicted role: biosynthetic, additional; domain order PKS_KR
- AMIS_50470 (BAL90267.1; 348 aa, + strand): putative luciferase-like monooxygenase. predicted role: biosynthetic, additional
- AMIS_50480 (BAL90268.1; 171 aa, + strand): hypothetical protein
- AMIS_50490 (BAL90269.1; 381 aa, - strand): putative oxidoreductase. predicted role: biosynthetic, additional; domains Acyl-CoA_dh_1
- AMIS_50500 (BAL90270.1; 283 aa, + strand): putative SARP-family transcriptional activator. predicted role: regulatory
- AMIS_50510 (BAL90271.1; 307 aa, + strand): putative polyketide cyclase. predicted role: resistance
- AMIS_50520 (BAL90272.1; 149 aa, + strand): hypothetical protein
- AMIS_50530 (BAL90273.1; 303 aa, + strand): hypothetical protein
- AMIS_50540 (BAL90274.1; 402 aa, + strand): putative acyltransferase. predicted role: biosynthetic, additional
- AMIS_50550 (BAL90275.1; 399 aa, + strand): putative cytochrome P450. predicted role: biosynthetic, additional; domains p450
- AMIS_50560 (BAL90276.1; 397 aa, - strand): hypothetical protein. predicted role: biosynthetic, additional; domains MGT
- AMIS_50570 (BAL90277.1; 386 aa, - strand): putative carboxylesterase. predicted role: biosynthetic, additional
- AMIS_50580 (BAL90278.1; 452 aa, + strand): putative NDP-deoxyglucose-2,3-dehydratase
- AMIS_50590 (BAL90279.1; 374 aa, + strand): putative aminotransferase. predicted role: biosynthetic, additional; domains DegT_DnrJ_EryC1
- AMIS_50600 (BAL90280.1; 269 aa, + strand): putative methyltransferase. predicted role: biosynthetic, additional
- AMIS_50610 (BAL90281.1; 197 aa, + strand): putative dTDP-4-dehydrorhamnose 3,5-epimerase. predicted role: biosynthetic, additional; domains dTDP_sugar_isom
- AMIS_50620 (BAL90282.1; 332 aa, + strand): putative NAD-dependent epimerase/dehydratase. predicted role: biosynthetic, additional; domains RmlD_sub_bind
- AMIS_50630 (BAL90283.1; 377 aa, - strand): hypothetical protein. predicted role: biosynthetic, additional; domains MGT
- AMIS_50640 (BAL90284.1; 421 aa, + strand): putative beta-ketoacyl synthase alpha subunit. predicted role: biosynthetic; domain order PKS_KS(Iterative-KS)
- AMIS_50650 (BAL90285.1; 399 aa, + strand): putative beta-ketoacyl synthase beta subunit. predicted role: biosynthetic; domain order PKS_KS(Iterative-KS)
- AMIS_50660 (BAL90286.1; 324 aa, + strand): putative polyketide cyclase/dehydrase. predicted role: biosynthetic, additional; domain order Polyketide_cyc2 - Polyketide_cyc2
- AMIS_50670 (BAL90287.1; 396 aa, + strand): putative carboxylesterase. predicted role: biosynthetic, additional
- AMIS_50680 (BAL90288.1; 260 aa, + strand): putative short-chain dehydrogenase. predicted role: biosynthetic, additional; domain order PKS_KR
- AMIS_50690 (BAL90289.1; 576 aa, - strand): putative ABC transporter ATPase and permease protein. predicted role: transport
- AMIS_50700 (BAL90290.1; 332 aa, + strand): putative dTDP-glucose-4,6-dehydratase. predicted role: biosynthetic, additional; domain order NAD_binding_4
- AMIS_50710 (BAL90291.1; 296 aa, + strand): putative glucose-1-phosphate thymidylyltransferase. predicted role: biosynthetic, additional; domains NTP_transf_3
- AMIS_50720 (BAL90292.1; 195 aa, - strand): putative NADPH-dependent FMN reductase

References: PMID 30556239, doi:10.1002/cbic.201800640

This cluster makes fogacin, fogacin B, fogacin C (MIBiG BGC0002021).

Compounds
- fogacin: C16H18O6, 306.1103 Da; SMILES C[C@H]1C2=C(C3=C(C=C2C[C@@H](O1)CC(=O)O)C(CCC3=O)O)O; structure evidence: Mass spectrometry [doi:10.1002/cbic.201800640]; database ids pubchem:11493248, npatlas:NPA018840
- fogacin B: C22H28O10, 452.1682 Da; SMILES O=C(O[C@H]1OC(C)[C@H](O)[C@@H](O)[C@H]1O)CC(C2)OC(C)C(C2=C3)=C(O)C4=C3C(O)CCC4=O; structure evidence: Mass spectrometry [doi:10.1002/cbic.201800640]
- fogacin C: C23H30O8, 434.1941 Da; SMILES O=C(OCC(O)CO)CC(C1)OC(C/C(C)=C\C)C(C1=C2)=C(O)C3=C2C(O)CCC3=O; structure evidence: Mass spectrometry [doi:10.1002/cbic.201800640]